Fibroproliferative airway lesions leads to Bronchiolitis obliterans
Key event relationship 1841, AOP-Wiki
Upstream event: Fibroproliferative airway lesions
Downstream event: Bronchiolitis obliterans

Part of:
- α-diketone-induced bronchiolitis obliterans (AOP 280)

Description:
Excessive proliferation of fibrotic cells and the deposition of extracellular matrix leads to the occlusion of the lumen of the smaller airways.
The occlusion of the lumen of the smaller airways (the bronchioles) results in dry cough, wheezing, shortness of breath and a strongly reduced lung function, the symptoms of bronchiolitis obliterans.

Biological plausibility:
Uncontrolled proliferation of myofibroblast in the airway regions suffering from damaged epithelium and the deposition of extracellular matrix leads to narrowing of the airway lumen or even the complete occlusion of the bronchioles.
Occlusion of the smaller airways blocks the flow of air into and out of the lungs. This leads to a reduced gas exchange and a compromised lung function.

Empirical evidence:
In patients suffering from bronchiolitis obliterans and in animal models to study this disease, occlusion of the smaller airways is observed (Morgan et al. 2016, Rose, 2017). Actually, this occlusion is a hallmark of the disease. In the regions of obstruction, fibrotic tissue with excessive deposition of extracellular matrix is typically observed.
Concentric narrowing of the lumen of the bronchioles by the inflammatory fibrosis is the hallmark of bronchiolitis obliterans. In some regions there may even be complete occlusion of the lumen. Also in laboratory animals (rats) exposed to a-diketones, fibrotic occlusion of the airways is observed.

References:
Morgan, D. L., Jokinen, M. P., Johnson, C. L., Price, H. C., Gwinn, W. M., Bousquet, R. W., & Flake, G. P. (2016). Chemical Reactivity and Respiratory Toxicity of the alpha-Diketone Flavoring Agents: 2,3-Butanedione, 2,3-Pentanedione, and 2,3-Hexanedione. Toxicologic Pathology, 44(5), 763–783. https://doi.org/10.1177/0192623316638962
Rose, C. S. (2017). Early detection, clinical diagnosis, and management of lung disease from exposure to diacetyl. Toxicology, 388, 9–14. https://doi.org/10.1016/j.tox.2017.03.019